Ortholog: uncharacterized protein
KEGG ortholog K06918

[Functional classification]
- KEGG Orthology (KO) > Not Included in Pathway or Brite > Poorly characterized > Function unknown

[Genes in model organisms]
- Escherichia coli K-12 MG1655: ycjX

[Cross-references]
- COG: COG3106
